MIR544B (Homo sapiens): relations recorded in Comparative Toxicogenomics Database

MIR544B is affected by chromium(6+) [PMID 35101437].